Proteomic Analysis Implicates Dominant Alterations of RNA Metabolism and the Proteasome Pathway in the Cellular Response to Carbon-Ion Irradiation
Proteomic Analysis Implicates Dominant Alterations of RNA Metabolism and the Proteasome Pathway in the Cellular Response to Carbon-Ion Irradiation. Yu Wang, et al. PLoS One. 2016;11(10):e0163896. PMC5053480, Fig 5

. Network analysis of differentially expressed proteins with changes of 2.0-fold or greater in the cells irradiated by 2 Gy of carbon-ion radiation, with an LET of 12.6 keV/μm.

Candidate Homo sapiens genes, from OCR of the figure and alias matching: MYL1, ATP1A2, SERPINC1, COL6A3, FN1, FGG, COMP, COL1A1, COL12A1, FMOD, POSTN, PVALB
